Mrtfa (MGI:MGI:2384495)
Organism: Mus musculus
Type: Gene Ontology causal activity model

Annotated activities:
- Mrtfa has DNA-binding transcription factor activity [direct assay: PMID 17991879]
- Mrtfa has actin binding [direct assay: PMID 15798203]
- Mrtfa acts causally upstream of or within forebrain development [genetic interaction: PMID 20534669]
- Mrtfa acts causally upstream of or within neuron migration [genetic interaction: PMID 20534669]
- Mrtfa acts causally upstream of or within obsolete negative regulation of cysteine-type endopeptidase activity [direct assay: PMID 12019265]
- Mrtfa acts causally upstream of or within positive regulation of DNA-templated transcription [direct assay: PMID 12019265]
- Mrtfa acts causally upstream of or within neuron projection development [genetic interaction: PMID 20534669]
- Mrtfa acts causally upstream of or within negative regulation of apoptotic signaling pathway [direct assay: PMID 12019265]
- Mrtfa acts causally upstream of or within actin cytoskeleton organization [genetic interaction: PMID 20534669]
- Mrtfa acts causally upstream of or within positive regulation of transcription by RNA polymerase II [direct assay: PMID 17991879]
- Mrtfa has protein binding; input Kdm3a [physical interaction: PMID 17991879]
- Mrtfa has transcription cis-regulatory region binding [direct assay: PMID 17991879]
Other statements:
- Mrtfa (located in cytoplasm) [direct assay: PMID 15798203]
- Mrtfa (located in nucleus) [direct assay: PMID 15798203]